source.raw (SBML model, repository sybila/biodivine-boolean-models) (part 2 of 2)

- Lactic_acid: level 1 if LDHA = 1; otherwise 0
   inputs: LDHA (activates)
- LDHA: level 1 if HIF1 = 0 and IDH1 = 0 and MYC_MAX = 1 or HIF1 = 0 and IDH1 = 1 or HIF1 = 1; otherwise 0
   inputs: HIF1 (activates), IDH1 (activates), MYC_MAX (activates)
- MAP3K1_3: level 1 if FOS = 0 and JUN = 0 and JNK = 0 and p38 = 0 and RAS = 1; otherwise 0
   inputs: FOS (inhibits), JUN (inhibits), JNK (inhibits), p38 (inhibits), RAS (activates)
- MDM2: level 1 if AKT = 0 and ATM = 0 and ATR = 0 and DAXX = 1 and p14ARF = 0 and p53 = 1 or AKT = 1 and ATM = 0 and ATR = 0 and DAXX = 1 and p14ARF = 0; otherwise 0
   inputs: AKT (activates), ATM (inhibits), ATR (inhibits), DAXX (activates), p14ARF (inhibits), p53 (activates)
- MED12: level 1 if GLI = 0; otherwise 0
   inputs: GLI (inhibits)
- MEK1_2: level 1 if MAP3K1_3 = 0 and PDK1 = 0 and RAF = 1 or MAP3K1_3 = 0 and PDK1 = 1 or MAP3K1_3 = 1; otherwise 0
   inputs: MAP3K1_3 (activates), PDK1 (activates), RAF (activates)
- Metastasis: level 1 if Migration = 1 and AR_ERG = 1; otherwise 0
   inputs: Migration (activates), AR_ERG (activates)
- Migration: level 1 if AKT = 0 and AR = 1 and EMT = 1 and Invasion = 1 or AKT = 1 and AR = 0 and EMT = 1 and ERK = 0 and ETV1 = 1 and Invasion = 1 or AKT = 1 and AR = 0 and EMT = 1 and ERK = 1 and Invasion = 1 or AKT = 1 and AR = 1 and EMT = 1 and Invasion = 1; otherwise 0
   inputs: AKT (activates), AR (activates), EMT (activates), ERK (activates), ETV1 (activates), Invasion (activates)
- ZBTB17: level 1 if AR = 1 and MYC_MAX = 0; otherwise 0
   inputs: AR (activates), MYC_MAX (inhibits)
- mTORC2: level 1 if AKT = 0 and AMPK = 0 and RAGS = 1 and Rheb = 1 or AKT = 1 and AMPK = 0 and RAGS = 0 and Rheb = 1 or AKT = 1 and AMPK = 0 and RAGS = 1 or AKT = 1 and AMPK = 1 and RAGS = 1 and Rheb = 1; otherwise 0
   inputs: AKT (activates), AMPK (inhibits), RAGS (activates), Rheb (activates)
- MXI1: level 1 if HIF1 = 1; otherwise 0
   inputs: HIF1 (activates)
- MYC: level 1 if E2F1 = 0 and ERG = 0 and ERK = 0 and FOS = 0 and JUN = 0 and GLI = 0 and HIF1 = 0 and NF_kB = 0 and p38 = 0 and SHH = 0 and TCF = 0 and AR_ERG = 1 and mTORC1 = 1 or E2F1 = 0 and ERG = 0 and ERK = 0 and FOS = 0 and JUN = 0 and GLI = 0 and HIF1 = 0 and NF_kB = 0 and p38 = 0 and SHH = 0 and TCF = 1 and mTORC1 = 1 or E2F1 = 0 and ERG = 0 and ERK = 0 and FOS = 0 and JUN = 0 and GLI = 0 and HIF1 = 0 and NF_kB = 0 and p38 = 0 and SHH = 1 and mTORC1 = 1 or E2F1 = 0 and ERG = 0 and ERK = 0 and FOS = 0 and JUN = 0 and GLI = 0 and HIF1 = 0 and NF_kB = 0 and p38 = 1 and SHH = 0 and TCF = 0 and AR_ERG = 1 or E2F1 = 0 and ERG = 0 and ERK = 0 and FOS = 0 and JUN = 0 and GLI = 0 and HIF1 = 0 and NF_kB = 0 and p38 = 1 and SHH = 0 and TCF = 1 or E2F1 = 0 and ERG = 0 and ERK = 0 and FOS = 0 and JUN = 0 and GLI = 0 and HIF1 = 0 and NF_kB = 0 and p38 = 1 and SHH = 1 or E2F1 = 0 and ERG = 0 and ERK = 0 and FOS = 0 and JUN = 0 and GLI = 0 and HIF1 = 0 and NF_kB = 1 and p38 = 0 and mTORC1 = 1 or E2F1 = 0 and ERG = 0 and ERK = 0 and FOS = 0 and JUN = 0 and GLI = 0 and HIF1 = 0 and NF_kB = 1 and p38 = 1 or E2F1 = 0 and ERG = 0 and ERK = 0 and FOS = 0 and JUN = 0 and GLI = 1 and HIF1 = 0 and p38 = 0 and mTORC1 = 1 or E2F1 = 0 and ERG = 0 and ERK = 0 and FOS = 0 and JUN = 0 and GLI = 1 and HIF1 = 0 and p38 = 1 or E2F1 = 0 and ERG = 0 and ERK = 0 and FOS = 0 and JUN = 1 and HIF1 = 0 and p38 = 0 and mTORC1 = 1 or E2F1 = 0 and ERG = 0 and ERK = 0 and FOS = 0 and JUN = 1 and HIF1 = 0 and p38 = 1 or E2F1 = 0 and ERG = 0 and ERK = 0 and FOS = 1 and HIF1 = 0 and p38 = 0 and mTORC1 = 1 or E2F1 = 0 and ERG = 0 and ERK = 0 and FOS = 1 and HIF1 = 0 and p38 = 1 or E2F1 = 0 and ERG = 0 and ERK = 1 and HIF1 = 0 and p38 = 0 and mTORC1 = 1 or E2F1 = 0 and ERG = 0 and ERK = 1 and HIF1 = 0 and p38 = 1 or E2F1 = 0 and ERG = 1 and HIF1 = 0 and p38 = 0 and mTORC1 = 1 or E2F1 = 0 and ERG = 1 and HIF1 = 0 and p38 = 1 or E2F1 = 1 and ERG = 0 and ERK = 0 and FOS = 0 and JUN = 0 and GLI = 0 and HIF1 = 0 and NF_kB = 0 and SHH = 0 and TCF = 0 and AR_ERG = 1 or E2F1 = 1 and ERG = 0 and ERK = 0 and FOS = 0 and JUN = 0 and GLI = 0 and HIF1 = 0 and NF_kB = 0 and SHH = 0 and TCF = 1 or E2F1 = 1 and ERG = 0 and ERK = 0 and FOS = 0 and JUN = 0 and GLI = 0 and HIF1 = 0 and NF_kB = 0 and SHH = 1 or E2F1 = 1 and ERG = 0 and ERK = 0 and FOS = 0 and JUN = 0 and GLI = 0 and HIF1 = 0 and NF_kB = 1 or E2F1 = 1 and ERG = 0 and ERK = 0 and FOS = 0 and JUN = 0 and GLI = 1 and HIF1 = 0 or E2F1 = 1 and ERG = 0 and ERK = 0 and FOS = 0 and JUN = 1 and HIF1 = 0 or E2F1 = 1 and ERG = 0 and ERK = 0 and FOS = 1 and HIF1 = 0 or E2F1 = 1 and ERG = 0 and ERK = 1 and HIF1 = 0 or E2F1 = 1 and ERG = 1 and HIF1 = 0; otherwise 0
   inputs: E2F1 (activates), ERG (activates), ERK (activates), FOS (activates), JUN (activates), GLI (activates), HIF1 (inhibits), NF_kB (activates), p38 (activates), SHH (activates), TCF (activates), AR_ERG (activates), mTORC1 (activates)
- MYC_MAX: level 1 if MXI1 = 0 and MYC = 1 and SMAD = 0 and TGFBR = 0; otherwise 0
   inputs: MXI1 (inhibits), MYC (activates), SMAD (inhibits), TGFBR (inhibits)
- NCOA3: level 1 if p38 = 1 and SPOP = 0; otherwise 0
   inputs: p38 (activates), SPOP (inhibits)
- NCOR1: level 1 if AKT = 0; otherwise 0
   inputs: AKT (inhibits)
- NCOR2: level 1 if AKT = 0 and FOXO = 0; otherwise 0
   inputs: AKT (inhibits), FOXO (inhibits)
- NF1: level 1 if PKC = 0; otherwise 0
   inputs: PKC (inhibits)
- NF_kB: level 1 if DNA_Damage = 0 and E_cadherin = 0 and IKK = 1 and NCOA3 = 0 and PIP3 = 0 and Snail = 1 or DNA_Damage = 0 and E_cadherin = 0 and IKK = 1 and NCOA3 = 0 and PIP3 = 1 or DNA_Damage = 0 and E_cadherin = 0 and IKK = 1 and NCOA3 = 1 or DNA_Damage = 0 and E_cadherin = 1 and NCOA3 = 0 and PIP3 = 0 and Snail = 1 or DNA_Damage = 0 and E_cadherin = 1 and NCOA3 = 0 and PIP3 = 1 or DNA_Damage = 0 and E_cadherin = 1 and NCOA3 = 1 or DNA_Damage = 1 and NCOA3 = 0 and PIP3 = 0 and Snail = 1 or DNA_Damage = 1 and NCOA3 = 0 and PIP3 = 1 or DNA_Damage = 1 and NCOA3 = 1; otherwise 0
   inputs: DNA_Damage (activates), E_cadherin (activates), IKK (activates), NCOA3 (activates), PIP3 (activates), Snail (activates)
- Nutrients: level 1 if Nutrients = 1; otherwise 0
   inputs: Nutrients (activates)
- p14ARF: level 1 if E2F1 = 1 and MYC_MAX = 1 and RAS = 1; otherwise 0
   inputs: E2F1 (activates), MYC_MAX (activates), RAS (activates)
- p15: level 1 if ZBTB17 = 1; otherwise 0
   inputs: ZBTB17 (activates)
- p21: level 1 if AKT = 0 and ERK = 0 and HIF1 = 0 and MDM2 = 0 and ZBTB17 = 0 and MYC_MAX = 0 and p53 = 0 and SMAD = 1 and TERT = 0 or AKT = 0 and ERK = 0 and HIF1 = 0 and MDM2 = 0 and ZBTB17 = 0 and MYC_MAX = 0 and p53 = 1 and TERT = 0 or AKT = 0 and ERK = 0 and HIF1 = 0 and MDM2 = 0 and ZBTB17 = 1 and MYC_MAX = 0 and TERT = 0 or AKT = 0 and ERK = 0 and HIF1 = 1 and MDM2 = 0 and MYC_MAX = 0 and TERT = 0; otherwise 0
   inputs: AKT (inhibits), ERK (inhibits), HIF1 (activates), MDM2 (inhibits), ZBTB17 (activates), MYC_MAX (inhibits), p53 (activates), SMAD (activates), TERT (inhibits)
- p38: level 1 if ERK = 0 and GADD45 = 0 and MAP3K1_3 = 1; otherwise 0
   inputs: ERK (inhibits), GADD45 (inhibits), MAP3K1_3 (activates)
- p53: level 1 if Acidosis = 0 and BCL2 = 0 and CHK1_2 = 0 and HIF1 = 0 and HSPs = 0 and MDM2 = 0 and p14ARF = 0 and p38 = 1 or Acidosis = 0 and BCL2 = 0 and CHK1_2 = 0 and HIF1 = 0 and HSPs = 0 and MDM2 = 0 and p14ARF = 1 or Acidosis = 0 and BCL2 = 0 and CHK1_2 = 0 and HIF1 = 1 and HSPs = 0 and MDM2 = 0 or Acidosis = 0 and BCL2 = 0 and CHK1_2 = 1 and HSPs = 0 and MDM2 = 0 or Acidosis = 1 and BCL2 = 0 and HSPs = 0 and MDM2 = 0; otherwise 0
   inputs: Acidosis (activates), BCL2 (inhibits), CHK1_2 (activates), HIF1 (activates), HSPs (inhibits), MDM2 (inhibits), p14ARF (activates), p38 (activates)
- p70S6kab: level 1 if mTORC2 = 0 and PDK1 = 1 or mTORC2 = 1; otherwise 0
   inputs: mTORC2 (activates), PDK1 (activates)
- p90RSK: level 1 if ERK = 0 and PDK1 = 1 or ERK = 1; otherwise 0
   inputs: ERK (activates), PDK1 (activates)
- PDK1: level 1 if HIF1 = 0 and MYC_MAX = 0 and PIP3 = 1 or HIF1 = 0 and MYC_MAX = 1 or HIF1 = 1; otherwise 0
   inputs: HIF1 (activates), MYC_MAX (activates), PIP3 (activates)
- PHDs: level 1 if Hypoxia = 0 and ROS = 1; otherwise 0
   inputs: Hypoxia (inhibits), ROS (activates)
- PI3K: level 1 if EGFR = 0 and FRS2 = 0 and TGFBR = 1 or EGFR = 0 and FRS2 = 1 or EGFR = 1; otherwise 0
   inputs: EGFR (activates), FRS2 (activates), TGFBR (activates)
- PIP3: level 1 if p53 = 0 and PI3K = 1; otherwise 0
   inputs: p53 (inhibits), PI3K (activates)
- PKC: level 1 if RTK = 1 and WNT = 1; otherwise 0
   inputs: RTK (activates), WNT (activates)
- Proliferation: level 1 if CyclinB = 0 and CyclinD = 1 or CyclinB = 1; otherwise 0
   inputs: CyclinB (activates), CyclinD (activates)
- PTCH1: level 1 if GLI = 1 and SHH = 0; otherwise 0
   inputs: GLI (activates), SHH (inhibits)
- PTEN: level 1 if NF_kB = 0 and p53 = 1 and Snail = 0; otherwise 0
   inputs: NF_kB (inhibits), p53 (activates), Snail (inhibits)
- RAF: level 1 if EZH2 = 0 and RAS = 1 or EZH2 = 1; otherwise 0
   inputs: EZH2 (activates), RAS (activates)
- RAGS: level 1 if Hypoxia = 0 and Nutrients = 1; otherwise 0
   inputs: Hypoxia (inhibits), Nutrients (activates)
- RAS: level 1 if EGFR = 0 and FRS2 = 0 and RTK = 1 or EGFR = 0 and FRS2 = 1 or EGFR = 1; otherwise 0
   inputs: EGFR (activates), FRS2 (activates), RTK (activates)
- RB1: level 1 if AMPK = 0 and CHK1_2 = 1 and CyclinB = 0 and CyclinD = 0 and p53 = 0; otherwise 0
   inputs: AMPK (inhibits), CHK1_2 (activates), CyclinB (inhibits), CyclinD (inhibits), p53 (inhibits)
- Rheb: level 1 if TSC1_2 = 0; otherwise 0
   inputs: TSC1_2 (inhibits)
- ROS: level 1 if COX4I2 = 0 and GSH = 0 and Hypoxia = 1 or COX4I2 = 1 and GSH = 0; otherwise 0
   inputs: COX4I2 (activates), GSH (inhibits), Hypoxia (activates)
- RTK: level 1 if EGFR = 0 and FGFR3 = 1 or EGFR = 1; otherwise 0
   inputs: EGFR (activates), FGFR3 (activates)
- RUNX2: level 1 if ETS1 = 0 and FOXO = 0 and p38 = 0 and SMAD = 1 or ETS1 = 0 and FOXO = 0 and p38 = 1 or ETS1 = 1 and FOXO = 0; otherwise 0
   inputs: ETS1 (activates), FOXO (inhibits), p38 (activates), SMAD (activates)
- SHH: level 1 if ATR = 0; otherwise 0
   inputs: ATR (inhibits)
- Slug: level 1 if DAXX = 0 and MDM2 = 0 and NF_kB = 0 and p53 = 0 and TCF = 1 or DAXX = 0 and MDM2 = 0 and NF_kB = 1 and p53 = 0; otherwise 0
   inputs: DAXX (inhibits), MDM2 (inhibits), NF_kB (activates), p53 (inhibits), TCF (activates)
- SMAD: level 1 if AR = 0 and TGFBR = 0 and TNFalpha = 1 or AR = 0 and TGFBR = 1; otherwise 0
   inputs: AR (inhibits), TGFBR (activates), TNFalpha (activates)
- SMO: level 1 if PTCH1 = 0 and SHH = 1; otherwise 0
   inputs: PTCH1 (inhibits), SHH (activates)
- Snail: level 1 if beta_catenin = 0 and GLI = 0 and GSK3 = 0 and NF_kB = 0 and SMAD = 1 or beta_catenin = 0 and GLI = 0 and GSK3 = 0 and NF_kB = 1 or beta_catenin = 0 and GLI = 1 and GSK3 = 0; otherwise 0
   inputs: beta_catenin (inhibits), GLI (activates), GSK3 (inhibits), NF_kB (activates), SMAD (activates)
- SPOP: level 1 if SPOP = 1; otherwise 0
   inputs: SPOP (activates)
- TAK1: level 1 if TGFBR = 0 and TNFalpha = 1 or TGFBR = 1; otherwise 0
   inputs: TGFBR (activates), TNFalpha (activates)
- TCF: level 1 if beta_catenin = 0 and ERG = 0 and TAK1 = 0 and AR_ERG = 1 or beta_catenin = 0 and ERG = 1 and TAK1 = 0 or beta_catenin = 1 and TAK1 = 0; otherwise 0
   inputs: beta_catenin (activates), ERG (activates), TAK1 (inhibits), AR_ERG (activates)
- TERT: level 1 if AKT = 0 and eEF2 = 0 and GLI = 0 and HIF1 = 0 and ZBTB17 = 0 and MYC_MAX = 0 and NF1 = 0 and NF_kB = 1 and p53 = 0 and SMAD = 0 or AKT = 0 and eEF2 = 0 and GLI = 0 and HIF1 = 0 and ZBTB17 = 0 and MYC_MAX = 0 and NF1 = 1 and p53 = 0 and SMAD = 0 or AKT = 0 and eEF2 = 0 and GLI = 0 and HIF1 = 0 and ZBTB17 = 0 and MYC_MAX = 1 and p53 = 0 and SMAD = 0 or AKT = 0 and eEF2 = 0 and GLI = 0 and HIF1 = 1 and ZBTB17 = 0 and p53 = 0 and SMAD = 0 or AKT = 0 and eEF2 = 0 and GLI = 1 and ZBTB17 = 0 and p53 = 0 and SMAD = 0 or AKT = 1 and eEF2 = 0 and ZBTB17 = 0 and p53 = 0 and SMAD = 0; otherwise 0
   inputs: AKT (activates), eEF2 (inhibits), GLI (activates), HIF1 (activates), ZBTB17 (inhibits), MYC_MAX (activates), NF1 (activates), NF_kB (activates), p53 (inhibits), SMAD (inhibits)
- TGFb: level 1 if TGFb = 1; otherwise 0
   inputs: TGFb (activates)
- TGFBR: level 1 if MED12 = 0 and TGFb = 1; otherwise 0
   inputs: MED12 (inhibits), TGFb (activates)
- fused_event: level 1 if fused_event = 1; otherwise 0
   inputs: fused_event (activates)
- TNFalpha: level 1 if TNFalpha = 1; otherwise 0
   inputs: TNFalpha (activates)
- TSC1_2: level 1 if AKT = 0 and AMPK = 0 and ERK = 0 and HIF1 = 0 and p53 = 0 and p90RSK = 0 and RAF = 0 or AKT = 0 and AMPK = 0 and ERK = 0 and HIF1 = 0 and p53 = 1 and p90RSK = 0 or AKT = 0 and AMPK = 0 and ERK = 0 and HIF1 = 0 and p53 = 1 and p90RSK = 1 and RAF = 0 or AKT = 0 and AMPK = 0 and ERK = 0 and HIF1 = 1 and p53 = 0 and p90RSK = 0 or AKT = 0 and AMPK = 0 and ERK = 0 and HIF1 = 1 and p53 = 0 and p90RSK = 1 and RAF = 0 or AKT = 0 and AMPK = 0 and ERK = 0 and HIF1 = 1 and p53 = 1 or AKT = 0 and AMPK = 0 and ERK = 1 and HIF1 = 0 and p53 = 1 and p90RSK = 0 and RAF = 0 or AKT = 0 and AMPK = 0 and ERK = 1 and HIF1 = 1 and p53 = 0 and p90RSK = 0 and RAF = 0 or AKT = 0 and AMPK = 0 and ERK = 1 and HIF1 = 1 and p53 = 1 and p90RSK = 0 or AKT = 0 and AMPK = 0 and ERK = 1 and HIF1 = 1 and p53 = 1 and p90RSK = 1 and RAF = 0 or AKT = 0 and AMPK = 1 and ERK = 0 and HIF1 = 0 and p53 = 0 and p90RSK = 0 or AKT = 0 and AMPK = 1 and ERK = 0 and HIF1 = 0 and p53 = 0 and p90RSK = 1 and RAF = 0 or AKT = 0 and AMPK = 1 and ERK = 0 and HIF1 = 0 and p53 = 1 or AKT = 0 and AMPK = 1 and ERK = 0 and HIF1 = 1 or AKT = 0 and AMPK = 1 and ERK = 1 and HIF1 = 0 and p53 = 0 and p90RSK = 0 and RAF = 0 or AKT = 0 and AMPK = 1 and ERK = 1 and HIF1 = 0 and p53 = 1 and p90RSK = 0 or AKT = 0 and AMPK = 1 and ERK = 1 and HIF1 = 0 and p53 = 1 and p90RSK = 1 and RAF = 0 or AKT = 0 and AMPK = 1 and ERK = 1 and HIF1 = 1 and p53 = 0 and p90RSK = 0 or AKT = 0 and AMPK = 1 and ERK = 1 and HIF1 = 1 and p53 = 0 and p90RSK = 1 and RAF = 0 or AKT = 0 and AMPK = 1 and ERK = 1 and HIF1 = 1 and p53 = 1 or AKT = 1 and AMPK = 0 and ERK = 0 and HIF1 = 0 and p53 = 1 and p90RSK = 0 and RAF = 0 or AKT = 1 and AMPK = 0 and ERK = 0 and HIF1 = 1 and p53 = 0 and p90RSK = 0 and RAF = 0 or AKT = 1 and AMPK = 0 and ERK = 0 and HIF1 = 1 and p53 = 1 and p90RSK = 0 or AKT = 1 and AMPK = 0 and ERK = 0 and HIF1 = 1 and p53 = 1 and p90RSK = 1 and RAF = 0 or AKT = 1 and AMPK = 0 and ERK = 1 and HIF1 = 1 and p53 = 1 and p90RSK = 0 and RAF = 0 or AKT = 1 and AMPK = 1 and ERK = 0 and HIF1 = 0 and p53 = 0 and p90RSK = 0 and RAF = 0 or AKT = 1 and AMPK = 1 and ERK = 0 and HIF1 = 0 and p53 = 1 and p90RSK = 0 or AKT = 1 and AMPK = 1 and ERK = 0 and HIF1 = 0 and p53 = 1 and p90RSK = 1 and RAF = 0 or AKT = 1 and AMPK = 1 and ERK = 0 and HIF1 = 1 and p53 = 0 and p90RSK = 0 or AKT = 1 and AMPK = 1 and ERK = 0 and HIF1 = 1 and p53 = 0 and p90RSK = 1 and RAF = 0 or AKT = 1 and AMPK = 1 and ERK = 0 and HIF1 = 1 and p53 = 1 or AKT = 1 and AMPK = 1 and ERK = 1 and HIF1 = 0 and p53 = 1 and p90RSK = 0 and RAF = 0 or AKT = 1 and AMPK = 1 and ERK = 1 and HIF1 = 1 and p53 = 0 and p90RSK = 0 and RAF = 0 or AKT = 1 and AMPK = 1 and ERK = 1 and HIF1 = 1 and p53 = 1 and p90RSK = 0 or AKT = 1 and AMPK = 1 and ERK = 1 and HIF1 = 1 and p53 = 1 and p90RSK = 1 and RAF = 0; otherwise 0
   inputs: AKT (inhibits), AMPK (activates), ERK (inhibits), HIF1 (activates), p53 (activates), p90RSK (inhibits), RAF (inhibits)
- TWIST1: level 1 if beta_catenin = 0 and Snail = 1 or beta_catenin = 1; otherwise 0
   inputs: beta_catenin (activates), Snail (activates)
- VEGF: level 1 if HIF1 = 1 and MYC_MAX = 1; otherwise 0
   inputs: HIF1 (activates), MYC_MAX (activates)
- VHL: level 1 if Hypoxia = 0 and ROS = 0; otherwise 0
   inputs: Hypoxia (inhibits), ROS (inhibits)
- WNT: level 1 if ERG = 0 and p53 = 0 and AR_ERG = 1 or ERG = 1 and p53 = 0; otherwise 0
   inputs: ERG (activates), p53 (inhibits), AR_ERG (activates)
- YWHAZ: level 1 if AR = 1; otherwise 0
   inputs: AR (activates)
- AR_ERG: level 1 if AR = 1 and fused_event = 1; otherwise 0
   inputs: AR (activates), fused_event (activates)
- BMP2: level 1 if FGFR3 = 0 and GLI = 1 and TGFBR = 1 or FGFR3 = 1 and GLI = 1; otherwise 0
   inputs: FGFR3 (activates), GLI (activates), TGFBR (activates)
- Caspase3: level 1 if Caspase8 = 0 and Caspase9 = 1 or Caspase8 = 1; otherwise 0
   inputs: Caspase8 (activates), Caspase9 (activates)
- NKX3_1: level 1 if AR = 1 and ERG = 0 and PKC = 1 and AR_ERG = 0; otherwise 0
   inputs: AR (activates), ERG (inhibits), PKC (activates), AR_ERG (inhibits)
- mTORC1: level 1 if AKT = 1 and AMPK = 0 and TSC1_2 = 0; otherwise 0
   inputs: AKT (activates), AMPK (inhibits), TSC1_2 (inhibits)